Reaction: 2 S-Adenosyl-L-methionine + Uroporphyrin III <-> 2 S-Adenosyl-L-homocysteine + Sirohydrochlorin (SABIO-RK)